Ligand: Gdf7
Organism: Mus musculus
Protein name: Growth/differentiation factor 7

Receptors in cell-cell communication lists:
- Acvr2a (Activin receptor type-2A): listed by Baccin 2020, Cain 2020, CellTalkDB, ConnectomeDB2025, NicheNet v1, OmniPath ligrecextra, Skelly 2018; inferred from the human pair; stimulation; Cytokine; secreted ligand; curators' verdict: not expressed; PMID 16049014, 21702718
- Bmpr1a (Bone morphogenetic protein receptor type-1A): listed by Baccin 2020, Cain 2020, CellTalkDB, ConnectomeDB2025, NicheNet v1, OmniPath ligrecextra, Skelly 2018; inferred from the human pair; stimulation; Cytokine; secreted ligand; curators' verdict: not expressed; PMID 16603567, 16049014, 21702718
- Bmpr2 (Bone morphogenetic protein receptor type-2): listed by Baccin 2020, Cain 2020, CellTalkDB, ConnectomeDB2025, NicheNet v1, OmniPath ligrecextra, Skelly 2018; inferred from the human pair; stimulation; Cytokine; secreted ligand; curators' verdict: not expressed; PMID 16603567, 16049014, 21702718
- Bmpr1b (Bone morphogenetic protein receptor type-1B): listed by CellTalkDB, ConnectomeDB2025, OmniPath ligrecextra; inferred from the human pair; stimulation; PMID 16603567, 16049014, 21702718
- Acvr2b (Activin receptor type-2B): listed by ConnectomeDB2025, OmniPath ligrecextra; inferred from the human pair; stimulation; PMID 21702718
- Bmpr1a+Bmpr2: listed by CellChatDB v2, LIANA mouse consensus; BMP signalling; secreted signaling; KEGG: mmu04350; PMID 26893264
- Bmpr1b+Bmpr2: listed by CellChatDB v2, LIANA mouse consensus; BMP signalling; secreted signaling; KEGG: mmu04350; PMID 26893264
- Acvr1b (Activin receptor type-1B): listed by OmniPath ligrecextra; stimulation
- Acvr1c (Activin receptor type-1C): listed by OmniPath ligrecextra; stimulation
- Acvr2a+Bmpr1a: listed by LIANA mouse consensus
- Acvr2a+Bmpr1b: listed by LIANA mouse consensus
- Acvr2b+Bmpr1a: listed by LIANA mouse consensus
- Acvr2b+Bmpr1b: listed by LIANA mouse consensus
- Bmpr1a+Acvr2a: listed by CellChatDB v2; BMP signalling; secreted signaling; KEGG: mmu04350; PMID 26893264
- Bmpr1a+Acvr2b: listed by CellChatDB v2; BMP signalling; secreted signaling; KEGG: mmu04350; PMID 26893264
- Bmpr1b+Acvr2a: listed by CellChatDB v2; BMP signalling; secreted signaling; KEGG: mmu04350; PMID 26893264
- Bmpr1b+Acvr2b: listed by CellChatDB v2; BMP signalling; secreted signaling; KEGG: mmu04350; PMID 26893264
- Tgfbr1 (TGF-beta receptor type-1): listed by OmniPath ligrecextra; stimulation